MNXR205867: reaction in the MetaNetX namespace

Reaction: acetyl-CoA (MNXM1104266) + (3S)-3-hydroxyadipyl-CoA (MNXM1363951) + 5 H(+) (MNXM1) = cis-dihydrodiol derivative of phenylacetyl-CoA (MNXM1560589) + CoA (MNXM727276) + H2O (WATER)
Mass and charge balanced.
Compounds:
- acetyl-CoA (MNXM1104266; chebi:57288), C23H34N7O17P3S, charge -4, SMILES CC(=O)SCCNC(=O)CCNC(=O)[C@H](O)C(C)(C)COP(=O)([O-])OP(=O)([O-])OC[C@H]1O[C@@H](N2C=NC3=C2N=CN=C3N)[C@H](O)[C@@H]1OP(=O)([O-])[O-]
- (3S)-3-hydroxyadipyl-CoA (MNXM1363951; chebi:132183), C27H39N7O20P3S, charge -5, SMILES CC(C)(COP(=O)([O-])OP(=O)([O-])OC[C@H]1O[C@@H](N2C=NC3=C2N=CN=C3N)[C@H](O)[C@@H]1OP(=O)([O-])[O-])[C@@H](O)C(=O)NCCC(=O)NCCSC(=O)C[C@@H](O)CCC(=O)[O-]
- H(+) (MNXM1; mnx:PROTON), H, charge 1, SMILES [H+]
- cis-dihydrodiol derivative of phenylacetyl-CoA (MNXM1560589; vmhM:dhdpacoa), C29H44N7O20P3S, charge 0, SMILES CC(C)(COP(=O)(O)OP(=O)(O)OC[C@H]1O[C@@H](N2C=NC3=C(N)N=CN=C32)[C@H](O)[C@@H]1OP(=O)(O)O)[C@@H](O)C(O)=NCCC(O)=NCCSC(=O)CC(=O)C/C=C\CC(=O)O
- CoA (MNXM727276; chebi:57287), C21H32N7O16P3S, charge -4, SMILES CC(C)(COP(=O)([O-])OP(=O)([O-])OC[C@H]1O[C@@H](N2C=NC3=C2N=CN=C3N)[C@H](O)[C@@H]1OP(=O)([O-])[O-])[C@@H](O)C(=O)NCCC(=O)NCCS
- H2O (WATER; mnx:WATER), H2O, charge 0, SMILES [H]O[H]

The same reaction in each source database:
- VMH KACOAT2: Water + Coenzyme A + cis-dihydrodiol derivative of phenylacetyl-CoA => Acetyl-CoA + 3-hydroxyadipyl-CoA
